Equation: (4S,7R)-4-isopropenyl-7-methyloxepan-2-one + H2O = (3S,6R)-6-hydroxy-3-isopropenylheptanoate + H(+)
Left side:
- (4S,7R)-4-isopropenyl-7-methyloxepan-2-one: CHEBI:233; formula C10H16O2, charge 0; SMILES C=C(C)[C@H]1CC[C@@H](C)OC(=O)C1
- H2O [water]: CHEBI:15377; formula H2O, charge 0; SMILES O
Right side:
- (3S,6R)-6-hydroxy-3-isopropenylheptanoate: CHEBI:64226; formula C10H17O3, charge -1; SMILES C=C(C)[C@@H](CC[C@@H](C)O)CC(=O)[O-]
- H(+) [hydron]: CHEBI:15378; formula H, charge 1; SMILES [H+]
Reaction SMILES (left to right): C=C(C)[C@H]1CC[C@@H](C)OC(=O)C1.[H]O[H]>>C=C(C)[C@@H](CC[C@@H](C)O)CC(=O)[O-].[H+]
Status: approved, chemically balanced.
Specific form of: 4-isopropenyl-7-methyloxepan-2-one + H2O = 6-hydroxy-3-isopropenylheptanoate + H(+) (RHEA:32507)

Literature: PMID:11157238

Enzyme classification: EC 3.1.1.83, monoterpene epsilon-lactone hydrolase
Cross-references: MetaCyc RXN-9421; KEGG R06392
Rhea entry RHEA:32515.
